Receptor-type tyrosine-protein phosphatase R (gene PTPRR, UniProt Q15256, HMDBP08949, locus 12q15); also called Ch-1PTPase, NC-PTPCOM1, Protein-tyrosine phosphatase PCPTP1, R-PTP-R

Organism: Homo sapiens
Type: enzyme
EC: 3.1.3.48
Location: perinuclear region; Isoform Gamma:Cytoplasm
General function: Involved in phosphatase activity
Specific function: Sequesters mitogen-activated protein kinases (MAPKs) such as MAPK1, MAPK3 and MAPK14 in the cytoplasm in an inactive form. The MAPKs bind to a dephosphorylated kinase interacting motif, phosphorylation of which by the protein kinase A complex releases the MAPKs for activation and translocation into the nucleus (By similarity).
Domains: Y_phosphatase (PF00102)

Reactions
Protein tyrosine phosphate + Water = protein tyrosine + Phosphate (experimental data)

Pathways
MAPK signaling pathway (map04010)

Associated metabolites
Phosphate; Water

Gene Ontology
Biological process: neuron differentiation; in utero embryonic development
Cellular component: integral to membrane; cytoplasm; plasma membrane; nucleus; cell surface; perinuclear region of cytoplasm
Function: protein tyrosine phosphatase activity; catalytic activity; phosphoprotein phosphatase activity; phosphatase activity; phosphoric ester hydrolase activity; hydrolase activity; hydrolase activity, acting on ester bonds
Molecular function: protein kinase binding; transmembrane receptor protein tyrosine phosphatase activity
Process: phosphorus metabolic process; phosphate metabolic process; dephosphorylation; cellular metabolic process; protein amino acid dephosphorylation; metabolic process

References
PMID 14702039, PMID 16541075, PMID 18083107, PMID 16441242, PMID 11147789, PMID 7557444, PMID 10705342